Regulator: Nexin-dynein regulatory complex
Type: complex
Organism: Homo sapiens
Identifier: SIGNOR-C575
Members: DRC1, DRC3, GAS8, IQCD, CCDC65, EFCAB2, IQCA1, TCTE1, DRC7, FBXL13, IQCG

Targets:
1. Nexin-dynein regulatory complex (complex) up-regulates Microtubule-based_movement (phenotype) (indirect). PMID 37258679